Pathway figure: Lactate in Inflammatory Processes: Friend or Foe
Paper: Role of Lactate in Inflammatory Processes: Friend or Foe. Carolina Manosalva, et al. Front Immunol. 2021;12:808799. PMC8795514, F2

Caption: Synthesis of D-lactate through the methylglyoxal pathway. D-lactate is derived from carbohydrate metabolism through the formation of methylglyoxal (MG). Furthermore, MG can be derived from protein catabolism with formation of aminoacetone, and lipids metabolism, through reactions catalyzed by glycerol kinase and glycerol-3-phosphate dehydrogenase. In the process of detoxification of MG, D-lactate is produced. MS, methylglyoxal synthase; AMO, acetyl monooxygenase; SSAO, semicarbazide-sensitive amine oxidase; GR, glutathione reductase; GSSG, oxidized form of glutathione; GSH, reduced glutathione Glo1, Glyoxalase-1; Glo2, Glyoxalase-2. Created with BioRender.com.
